# Q53Z42
Organism: Homo sapiens

Complexes listed under this subunit:
- Q53Z42 x3 [PDB; PDB:8esb, PDB:8esa]